Pathway figure: Inflammatory responses and inflammation-associated diseases in organs
Paper: Inflammatory responses and inflammation-associated diseases in organs. Linlin Chen, et al. Oncotarget. 2018 Jan 23;9(6):7204-7218. PMC5805548, F3
Automatic matches of the figure's words to Homo sapiens gene names (unchecked): MAP3K1, MAP2K5, MAP3K4, MAP2K6, MAP2K7, MAPK1, MAPK3, MAPK8, MAP2K3, ARAF, RAF1, MAPK11, MAP2K4, MAPK9, BRAF, MAP3K11, MAPK14, MAP3K12, CDK9, MAPK10, MAPK12, MAPK13

Caption: This pathway mediates intracellular signaling initiated by extracellular stimuli, such as stress and cytokines. MAPKKKs phosphorylate and activate MAPKKs, which in turn phosphorylate and activate MAPKs. The mammalian MAPK family includes Erk1/2, JNK, and p38. In the Erk1/2 pathway, Erk1/2 is activated by MKK1/2, which is activated by Raf. In the JNK pathway, JNK is activated by MKK4/7, which is activated by MEKK1/4, ASK1, and MLK3. In the p38 pathway, p38 is activated by MKK3/6, which is activated by MLK3, TAK, and DLK. Activated MAPKs phosphorylate various proteins, including transcription factors, resulting in regulation of inflammatory responses.
